sulfite oxidation I (MetaCyc pathway; reactions matched in BKMS-react)

- sulfite dehydrogenase (cytochrome) (EC 1.8.2.1): sulfite + oxidized c-type cytochrome + H2O = sulfate + reduced c-type cytochrome + H+
   note: natural substrates, generic, protein
   ids: MetaCyc SULFITE-DEHYDROGENASE-RXN
Gene names in square brackets are Swiss-Prot proteins with that EC number.